Glycolysis in Sclerotinia sclerotiorum (White mold) (Whetzelinia sclerotiorum)

Class: Carbohydrate degradation

Sub-pathway: pyruvate from D-glyceraldehyde 3-phosphate
Step 1 of 5: Glyceraldehyde-3-phosphate dehydrogenase, gene GPD, UniProt Q96US8, EC 1.2.1.12
  D-glyceraldehyde 3-phosphate + phosphate + NAD(+) = (2R)-3-phospho-glyceroyl phosphate + NADH + H(+) [RHEA:10300]
  Location: Cytoplasm
